# NFE2L2 mutation
KEGG variant 4780v1, Homo sapiens
Type: 
Gene: NFE2L2  nuclear factor erythroid 2-related factor 2 isoform 1

Variations:
  mutation D29G; ClinVar: 376464; dbSNP: rs1057519921; COSM: 132858
  mutation T80P; COSM: 132988
  mutation G81V; COSM: 132961
  mutation D29H; ClinVar: 376461; dbSNP: rs1057519920; COSM: 124736
  mutation E82G; COSM: 132853
  mutation E82D; COSM: 132860

Networks:
  KEAP1-NRF2 signaling (cancer) (nt06226)
  Hepatocellular carcinoma (nt06263)

Diseases:
  Hepatocellular carcinoma (H00048)

References:
  Guichard C et al. Integrated analysis of somatic mutations and focal copy-number changes identifies key genes and pathways in hepatocellular carcinoma. Nat Genet 44:694-8 (2012) doi:10.1038/ng.2256
